Curated chemical-gene interactions, Comparative Toxicogenomics Database
Organism: Cricetulus griseus

The compound results in increased mutagenesis of gene:
- HPRT1 (PMID 23774262)

Compound: quinocetone (MeSH C502851)
